Relations of Homo sapiens AMPD1 in HumanCyc, through Pathway Commons
Pathway Commons derived these pairs by rule from the database's reactions. Any PMIDs belong to those reactions, and may not test the pair.

AMPD1 catalyses a step that follows the step catalysed by AACS [PMID 1400401, 1429593, 2345176, 7061490, 9857047, 10843999 and 3 more]; AARS1 [PMID 1429593, 7654687, 9857047, 16906134]; AARS2; ACSBG1 [PMID 1429593, 9857047, 10954726, 12975357, 16371355]; ACSBG2 [PMID 1400401, 1429593, 2345176, 9857047, 10954726, 12975357 and 3 more]; ACSF3 [PMID 21846720]; ACSL1 [PMID 1400401, 1429593, 1531127, 2345176, 9857047, 10548543 and 3 more]; ACSL3 [PMID 1400401, 1429593, 1531127, 2345176, 9857047, 10548543 and 7 more]; ACSL6 [PMID 1429593, 9857047, 10548543, 15655248, 17379924, 17681178]; ACSM1 [PMID 10434065, 11470804]; ACSM3; ACSM4; ACSM5; ACSM6; ACSS1; ACSS2 [PMID 1400401, 1429593, 2345176, 9857047, 10843999, 12623130]; ACSS3; ADK [PMID 970863, 1400401, 2345176]; ADPGK [PMID 1429593, 9857047, 22219026, 23168256]; ADPRM [PMID 1429593, 9857047, 17052728, 18462755, 21389046, 25692488]; ADSL [PMID 1302001, 1400401, 1429593, 2004782, 2345176, 8366112 and 3 more]; APRT [PMID 457664, 1400401, 1429593, 2345176, 7056730, 9857047 and 3 more]; ASNS [PMID 1400401, 1429593, 2345176, 2564390, 2886907, 9857047]; ASS1 [PMID 518841, 1429593, 6766737, 9857047, 17496144, 18263583 and 2 more]; BPNT1 [PMID 1400401, 1429593, 2345176, 9857047, 10224133].
AMPD1 catalyses a step that follows the step catalysed by BPNT2 [PMID 21549350]; CARS1 [PMID 1429593, 9857047, 11347887]; CARS2; CTU1 [PMID 19151091]; CTU2 [PMID 19151091]; DARS1 [PMID 1429593, 8052601, 8078941, 8188258, 8449960, 9278442 and 5 more]; DARS2; EARS2; ENPP1 [PMID 1315502, 1400401, 1429593, 2345176, 8001561, 9857047]; ENPP3; ENTPD1 [PMID 8529670, 8955160]; ENTPD3; ENTPD8; EPRS1 [PMID 1429593, 1556743, 1988429, 2227938, 3290852, 8052601 and 9 more]; FARS2; FARSA [PMID 1429593, 9857047, 11858721]; FARSB [PMID 1429593, 9857047, 11858721]; FHIT; GARS1 [PMID 1429593, 9857047, 12690580]; GMPS [PMID 1400401, 1429593, 2345176, 7706277, 8089153, 9857047 and 1 more]; GPHN [PMID 1429593, 9857047, 9990024, 11095995]; HARS1 [PMID 1429593, 9857047, 11829477]; HARS2; IARS1 [PMID 1429593, 8052601, 8078941, 8188258, 8449960, 9278442 and 5 more]; IARS2.
AMPD1 catalyses a step that follows the step catalysed by KARS1 [PMID 1429593, 8052601, 8078941, 8188258, 8449960, 9278442 and 5 more]; LARS1 [PMID 1429593, 8052601, 8078941, 8188258, 8449960, 9278442 and 5 more]; LARS2; MARS1 [PMID 1429593, 8052601, 8078941, 8188258, 8449960, 9278442 and 5 more]; MARS2; NADSYN1 [PMID 1400401, 1429593, 2345176, 9857047, 12547821]; NARS1 [PMID 1429593, 9421509, 9857047]; NARS2; NUDT5 [PMID 1400401, 1429593, 2345176, 9857047, 10567213, 10722730 and 5 more]; NUDT9; PARS2; PPCS [PMID 1400401, 1429593, 2345176, 9857047, 11923312, 12906824]; PRPS1 [PMID 1400401, 1429593, 2345176, 4328836, 8253776, 9857047]; PRPS1L1 [PMID 1429593, 4328836, 9857047]; PRPS2 [PMID 1400401, 1429593, 2345176, 4328836, 8253776, 9857047]; QARS1 [PMID 1429593, 8052601, 8078941, 8188258, 8449960, 9278442 and 5 more]; RARS1 [PMID 1429593, 8052601, 8078941, 8188258, 8449960, 9278442 and 5 more]; RARS2; SARS1 [PMID 1429593, 7540217, 8890909, 9431993, 9637248, 9857047]; SARS2; SEPHS1 [PMID 1400401, 2345176, 6461656, 8811175]; SEPHS2 [PMID 1429593, 9857047, 15534230]; SLC27A2 [PMID 1400401, 1429593, 2345176, 9857047, 10198260, 10479480 and 9 more]; SLC27A4 [PMID 9, 2009, 1400401, 2345176, 10518211, 12856180 and 6 more]; SLC27A5 [PMID 1400401, 1429593, 2345176, 9857047, 10479480, 10749848 and 5 more].
AMPD1 catalyses a step that follows the step catalysed by TARS1 [PMID 1429593, 7118399, 9857047]; TARS2; TARS3; TKFC [PMID 4688871]; TPK1 [PMID 1429593, 9857047, 11342111, 11342117, 11435118]; TRPM2; VARS1 [PMID 1429593, 8428657, 9857047]; VARS2; WARS1 [PMID 1373391, 1429593, 1761529, 9857047, 14660560]; WARS2; YARS1 [PMID 1429593, 9857047, 14671330, 16429158]; YARS2.
AMPD1 catalyses a step that precedes the step catalysed by ADSS1 [PMID 1429593, 1592113, 9857047, 15786719]; ADSS2 [PMID 1400401, 1429593, 1592113, 2004783, 2345176, 9857047 and 1 more]; CPS1 [PMID 6249820, 7248316]; GLUL [PMID 1400401, 1429593, 2345176, 8551033, 9359847, 9857047 and 2 more]; GMPR; GMPR2; GNPDA1; GNPDA2; IMPDH1 [PMID 1400401, 1429593, 2345176, 2902093, 7763314, 7903306 and 2 more]; IMPDH2 [PMID 1400401, 1429593, 2345176, 7763314, 7903306, 9857047 and 1 more]; NT5C2 [PMID 1383219, 1400401, 1429593, 2159925, 2345176, 2549385 and 7 more].
AMPD1 controls consumption of adenosine 5'-monophosphate(2-) [PMID 1429593, 9857047].
AMPD1 controls production of IMP(2-) [PMID 1400401, 1429593, 2345176, 9857047]; ammonium [PMID 1400401, 1429593, 2345176, 9857047].